Altered, Action Potential leads to Decrease, Cardiac contractility
Key event relationship 3415, AOP-Wiki
Upstream event: Altered, Action Potential
Downstream event: Decrease, Cardiac contractility

Part of:
- Inhibition of Voltage-gated sodium channels (Na⁺ channels)  leading to heart failure (AOP 553)